MNXR122365: RXN-8535.c

Reaction: H(+) (MNXM1) + isopimara-7,15-diene (MNXM4019) + O2 (MNXM735438) + NADPH (MNXM738702) = NADP(+) (MNXM5) + isopimara-7,15-dienol (MNXM738434) + H2O (WATER)
Mass and charge balanced.
Compounds:
- H(+) (MNXM1; mnx:PROTON), H, charge 1, SMILES [H+]
- isopimara-7,15-diene (MNXM4019; chebi:52280), C20H32, charge 0, SMILES C=C[C@@]1(C)CC[C@H]2C(=CC[C@H]3C(C)(C)CCC[C@]23C)C1
- O2 (MNXM735438; chebi:15379), O2, charge 0, SMILES O=O
- NADPH (MNXM738702; chebi:57783), C21H26N7O17P3, charge -4, SMILES NC(=O)C1=CN([C@@H]2O[C@H](COP(=O)([O-])OP(=O)([O-])OC[C@H]3O[C@@H](N4C=NC5=C4N=CN=C5N)[C@H](OP(=O)([O-])[O-])[C@@H]3O)[C@@H](O)[C@H]2O)C=CC1
- NADP(+) (MNXM5; chebi:58349), C21H25N7O17P3, charge -3, SMILES NC(=O)C1=CC=C[N+]([C@@H]2O[C@H](COP(=O)([O-])OP(=O)([O-])OC[C@H]3O[C@@H](N4C=NC5=C4N=CN=C5N)[C@H](OP(=O)([O-])[O-])[C@@H]3O)[C@@H](O)[C@H]2O)=C1
- isopimara-7,15-dienol (MNXM738434; chebi:52484), C20H32O, charge 0, SMILES C=C[C@@]1(C)CC[C@H]2C(=CC[C@H]3[C@](C)(CO)CCC[C@]23C)C1
- H2O (WATER; mnx:WATER), H2O, charge 0, SMILES [H]O[H]
EC numbers: 1.14.13; 1.14.13.-

The same reaction in each source database:
- MetaCyc RXN-8535: H+ + (+)-isopimara-7,15-diene + NADPH + dioxygen => isopimara-7,15-dienol + NADP+ + H2O
- ModelSEED rxn24991 (RXN-8535.c): NADPH + O2 + H+ + Isopimara-7,15-diene = H2O + NADP + Isopimaradienol
